Microsomal prostaglandin E synthase-1 gene deletion impairs neuro-immune circuitry of the cholinergic anti-inflammatory pathway in endotoxaemic mouse spleen
Microsomal prostaglandin E synthase-1 gene deletion impairs neuro-immune circuitry of the cholinergic anti-inflammatory pathway in endotoxaemic mouse spleen. Priya Revathikumar, et al. PLoS One. 2018;13(2):e0193210. PMC5823444, Fig 8

In an endotoxaemic mPGES-1(+/+) mouse model, VNS induce norepinephrine (NE) release from the splenic nerve which is in close proximity to the CD4+ CD44hi Cd62Llo T cells (CD4+ memory T cells) (a). NE, thus released, binds to its β2 adrenergic receptor (AR) and stimulates choline acetyltransferase (ChAT) expression in the effector cell (CD4+ memory T cells) leading to release acetylcholine (ACh) (b). ACh- α7 nicotinic receptor interaction on macrophages increases endogenous PGE2synthesis. Subsequent activation of PGE2 receptors EP2/4 causes cAMP upregulation and inhibits cytokine release, thereby controlling inflammation (c). In our current study, we illustrate that in mice with mPGES-1 genetic deletion (mPGES-1 (-/-)), VNS induced sympathetic SN NE release (d) and activation and β2AR expression on effector memory cells is intact (e). However, other VNS related molecular events such as choline acetyltransferase (ChAT) dependent ACh release (e) and inhibition of cytokines in response to nicotine (α7nAChR agonist) are impaired (f), thereby clearly demonstrating the role of mPGES-1 dependent PGE2 as a crucial mediator in the cholinergic processes related to VNS.

Automatic matches of the figure's words to Homo sapiens gene names (unchecked): MICE, CHAT, IL1B
